Irf6: innate immunity interactions
Curated in InnateDB. Organism: Mus musculus.

Trp63 interacts with Irf6 (physical association; Irf6 dna). chromatin immunoprecipitation assay, palate, PMID 20424327